CR1 (complement component (3b/4b) receptor 1 (Knops blood group))
Signalling relations curated in SPIKE. Organism: Homo sapiens.

Upstream: C3 regulates (effect not stated) CR1 by indirect. Extracted automatically from Kegg XML filespath:hsa04610